Ankrah2021 - Genome scale metabolic model of Drosophila gut microbe Acetobacter fabarum (BioModels MODEL2002040002): Glutathione biosynthesis
Organism: Acetobacter fabarum
2 reactions and 2 genes.

1. Gamma-glutamylcysteine synthetase, EC 6.3.2.2
   ATP + L-Cysteine + L-Glutamate -> ADP + gamma-L-Glutamyl-L-cysteine + H+ + Phosphate  (cytoplasm)
   Genes: HK20_11680

2. Glutathione synthetase, EC 6.3.2.3
   ATP + gamma-L-Glutamyl-L-cysteine + Glycine -> ADP + Reduced glutathione + H+ + Phosphate  (cytoplasm)
   Genes: HK20_11480

Genes: HK20_11680, HK20_11480